EC 5.3.3.5, cholestenol Delta-isomerase (SABIO-RK enzyme)
Other names: Delta7-cholestenol Delta7-Delta8-isomerase
Class: Isomerases > Intramolecular oxidoreductases > Transposing C=C Bonds

Reactions measured:
- 5alpha-Cholest-7-en-3beta-ol <-> 5alpha-Cholest-8-en-3beta-ol
- 4alpha-Methylcholesta-8-en-3beta-ol <-> Methostenol
- Zymosterol <-> 5alpha-Cholesta-7,24-dien-3beta-ol